Reaction: hexadecanoate + CO2 + 2 NADP(+) + CoA + H2O = malonyl-CoA + 3 H(+) + tetradecanoate + 2 NADPH
Mass and charge balanced.

The same reaction in each source database:
- BiGG: CO2 CO2 + Coenzyme A + H2O H2O + Hexadecanoate (n-C16:0) + 2 Nicotinamide adenine dinucleotide phosphate = 3 H+ + Malonyl CoA C24H33N7O19P3S + 2 Nicotinamide adenine dinucleotide phosphate - reduced + Tetradecanoate (n-C14:0)
- ModelSEED: 2 NADPH + 3 H+ + Malonyl-CoA + Myristic acid = H2O + 2 NADP + CoA + CO2 + Palmitate

Names: Fatty acid synthase n C160; fatty acid synthase (n-C16:0); FAS160; fatty-acid synthase system
EC numbers: 2.3.1.85 (fatty-acid synthase system)
Source identifiers: BiGG FAS160, ModelSEED rxn09433
MetaNetX MNXR191057
